Organism: Homo sapiens
Source: DisGeNet, disease

Members (16):
ATP6AP1, ATP6V1B2, BCL10, BCL2, CREBBP, EBF1, EZH2, IFNA2, KDSR, KMT2D, MTHFR, MTR, MYD88, RRAGC, TNFAIP3, TYMS

Category: Lymphoma, Follicular, Grade 2